Ortholog: maturase K
KEGG ortholog K20000
Symbol: MATK

Genes in model organisms
* Arabidopsis thaliana (thale cress): matK
* Oryza sativa japonica (Japanese rice): 112936210, matK
